Pathway: lipoprotein biosynthesis (diacylglyceryl transfer)
Organism: Rickettsia conorii (strain ATCC VR-613 / Malish 7)

Class: Protein modification

Member: Phosphatidylglycerol--prolipoprotein diacylglyceryl transferase, gene lgt (RC0072), UniProt Q92JJ5, EC 2.5.1.145
  L-cysteinyl-[prolipoprotein] + a 1,2-diacyl-sn-glycero-3-phospho-(1'-sn-glycerol) = an S-1,2-diacyl-sn-glyceryl-L-cysteinyl-[prolipoprotein] + sn-glycerol 1-phosphate + H(+) [RHEA:56712]
  Location: Cell inner membrane; Multi-pass membrane protein
  Function: Catalyzes the transfer of the diacylglyceryl group from phosphatidylglycerol to the sulfhydryl group of the N-terminal cysteine of a prolipoprotein, the first step in the formation of mature lipoproteins.
  Evidence for the pathway: by sequence model
